Chlorophyll a (cpd03148) in ModelSEED biochemistry

formula C55H73MgN4O5, charge 1, mass 891.0

Synonyms: chlorophyll a (phytol)

KEGG C05306; MetaCyc CHLOROPHYLL-A; ChEBI 58416; BiGG cholphya

Formed in:
- 2 H+ + Chlorophyllide + Phytyl diphosphate <=> PPi + Chlorophyll a (rxn04161, EC 2.5.1.62)
- 3 H+ + Divinylchlorophyll a <=> Chlorophyll a (rxn04164)
- 3 H+ + 2 Reducedferredoxin + 7(1)-Hydroxychlorophyll a <=> H2O + Chlorophyll a + 2 Oxidizedferredoxin (rxn15941, EC 1.17.7.2)
- NADPH + 2 H+ + tetrahydroGG-chl a <=> NADP + Chlorophyll a (rxn24362, EC 1.3.1.-)
- 3 H+ + 7(1)-Hydroxychlorophyll a + 2 Reduced-ferredoxins <=> H2O + Chlorophyll a + 2 Oxidized-ferredoxins (rxn24373, EC 1.17.7.2)
- H2O + NADP + 7-hydroxy-chlorophyll a <=> NADPH + O2 + H+ + Chlorophyll a (rxn32540)
- Chlorophyll a [inside] <=> Chlorophyll a [outside] (rxn32951)
- 3 NADPH + 3 H+ + geranylgeranyl-Chlorophyllide a <=> 3 NADP + Chlorophyll a (rxn35394)
- 2 H+ + Phytyl diphosphate + chlorophyllide a <=> PPi + Chlorophyll a (rxn49131)
Consumed in:
- H2O + Chlorophyll a <=> 2 H+ + Phytol + Chlorophyllide (rxn03895, EC 3.1.1.14)
- H+ + Chlorophyll a <=> Mg + Pheophytins (rxn14340)
- Chlorophyll a <=> Chlorophyll b (rxn15752)
- O2 + Chlorophyll a => H2O + H+ + Chlorophyll b (rxn28813)
- NADPH + O2 + Chlorophyll a => H2O + NADP + 7(1)-Hydroxychlorophyll a (rxn30918)
- Chlorophyll a <=> Chlorophyll a_biomass (rxn31149)
- Chlorophyll a <=> C05306_biomass (rxn31740)
- Chlorophyll a <=> Pheophytins (rxn31782, EC 3.1.1.14)
- Chlorophyll a <=> H+ + chlorophyll a' (rxn37856)
- Chlorophyll a + 2 Oxidized-ferredoxins <=> 3 H+ + 2 Reduced-ferredoxins + 3,8-divinyl chlorophyll a (rxn42317)
- 3 NADP + Chlorophyll a <=> 3 NADPH + 4 H+ + GG-chl a (rxn43484)
- H2O + Chlorophyll a <=> 2 H+ + Phytol + chlorophyllide a (rxn50744)
- H+ + Chlorophyll a <=> Mg + pheophytin a (rxn53360)
- H2O + Chlorophyll a + 2 oxidized [2Fe-2S]-[ferredoxin] <=> 2 H+ + 7(1)-hydroxychlorophyll a + 2 reduced [2Fe-2S]-[ferredoxin] (rxn53524)